# 17alpha,2alpha-Dimethyl-17beta-hydroxy-4-androsten-3-one
KEGG compound C15339
Also called: 2alpha,17-Dimethyltestosterone

[Properties]
Formula: C21H32O2
Exact mass: 316.2402
Mol weight: 316.48

[Cross-references]
PubChem: 17396336
NIKKAJI: J2.793.896E
